Transcription factor: HMX1 (H6 family homeobox 1)
Species: Homo sapiens
Database: CollecTRI
Content: signed transcription factor to target gene interactions collected from curated and text-mined resources

Targets with no sign in the literature, counted as activated by default (3):
- NTRK1 (neurotrophic receptor tyrosine kinase 1): ExTRI; PMID 23591430
- CXCL8 (C-X-C motif chemokine ligand 8): ExTRI; PMID 10969814
- TH (tyrosine hydroxylase): ExTRI; PMID 23591430
